EC 2.3.1.236: 5-methylnaphthoic acid synthase (BRENDA)
Reaction: acetyl-CoA + 5 malonyl-CoA + 3 NADPH + 3 H+ = 5-methyl-1-naphthoate + 6 CoA + 5 CO2 + 4 H2O + 3 NADP+
Class: Transferases > Acyltransferases > Transferring groups other than aminoacyl groups
Synonyms: 5-methyl-naphthoic acid synthase, AziB, NPA synthase

Protein:
- aziB (B4XYB8); Streptomyces sahachiroi, Streptomyces sahachiroi NRRL 2485 [Zhao 2008, Mori 2016]

Natural substrates and products:
- acetyl-CoA + 5 malonyl-CoA + 3 NADPH + 3 H+ -> 5-methyl-1-naphthoate + 6 CoA + 5 CO2 + 4 H2O + 3 NADP+ (the multi-domain polyketide synthase involved in the synthesis of azinomycin B); Streptomyces sahachiroi [Zhao 2008]

Substrates and products:
- acetyl-CoA + 5 malonyl-CoA + 3 NADPH + 3 H+ -> 5-methyl-1-naphthoate + 6 CoA + 5 CO2 + 4 H2O + 3 NADP+; Streptomyces sahachiroi [Zhao 2008]
- acetyl-CoA + 5 malonyl-CoA + 3 NADPH + 3 H+ -> 5-methyl-1-naphthoate + 6 CoA + 5 CO2 + 4 H2O + 3 NADP+ (product: incubation of substrates with isoform AziB alone leads to a truncated single-ring product, 2-methylbenzoic acid. Presence of thioesterase AziG acting as a chain elongation and cyclization domain is required for additional two rounds of chain extension to form the expected product, 5-methyl-1-naphthoate. None of the other thioesterase domains (AziA6, AziA7, AziA8) are capable of catalyzing the reaction); Streptomyces sahachiroi, Streptomyces sahachiroi NRRL 2485 [Mori 2016]

Function:
- metabolism (the multi-domain polyketide synthase involved in the synthesis of azinomycin B); Streptomyces sahachiroi [Zhao 2008]

Variants:
- constructs harboring mutant aziB, in which site specific mutations are performed for inactivating the KR and DH domains, respectively, are introduced into Streptomyces albus, yielding the recombinant strain AL1007 (to express the KR mutant AziB, G1398A within the NADPH-binding motif GxGxxG), AL1008 (to express the KR mutant AziB, Y1549F at the conserved active site), and AL1009 (to express the DH mutant AziB, H935F within the conserved motif HxxxGxxxxP). Upon HPLC-MS analysis, AL1007, AL1008, and AL1009 fail to produce 5-methyl-NPA, confirming that the reductive and dehydrating actions governed by the KR and DH domains of AziB are essential for the 5-methyl-naphthoic acid formation; Streptomyces sahachiroi [Zhao 2008]

Cloning:
- expression in Escherichia coli; Streptomyces sahachiroi [Mori 2016]
- heterologous expression of aziB in Streptomyces albus. Addition of aziB1 (encoding a P450 hydroxylase) and aziB2 (encoding an O-methyltransferase) to aziB in Streptomyces albus allows for the production of 3-methoxy-5-methyl-naohthoic acid as the first building block for skeleton assembly of azinomycin B; Streptomyces sahachiroi [Zhao 2008]

Names used:
- 5-methyl-naphthoic acid synthase; Streptomyces sahachiroi [Zhao 2008]
- AziB; Streptomyces sahachiroi [Zhao 2008, Mori 2016]
- NPA synthase; Streptomyces sahachiroi [Zhao 2008]

References:
[Zhao 2008] Zhao, Q.; He, Q.; Ding, W.; Tang, M.; Kang, Q.; Yu, Y.; Deng, W.; Zhang, Q.; Fang, J.; Tang, G.; Liu, W. Characterization of the azinomycin B biosynthetic gene cluster revealing a different iterative type I polyketide synthase for naphthoate biosynthesis (2008), Chem. Biol., 15, 693-705.
[Mori 2016] Mori, S.; Simkhada, D.; Zhang, H.; Erb, M.S.; Zhang, Y.; Williams, H.; Fedoseyenko, D.; Russell, W.K.; Kim, D.; Fleer, N.; Ealick, S.E.; Watanabe, C.M. Polyketide ring expansion mediated by a thioesterase, chain elongation and cyclization domain, in azinomycin biosynthesis: characterization of AziB and AziG (2016), Biochemistry, 55, 704-714.